Pathway: selenocysteinyl-tRNA(Sec) biosynthesis
Organism: Borreliella burgdorferi (strain ZS7) (Borrelia burgdorferi)

Class: Aminoacyl-tRNA biosynthesis

Sub-pathway: L-seryl-tRNA(Sec) from L-serine and tRNA(Sec)
Step 1 of 1: Serine--tRNA ligase, gene serS (BbuZS7_0231), UniProt B7J1F4, EC 6.1.1.11
  tRNA(Ser) + L-serine + ATP = L-seryl-tRNA(Ser) + AMP + diphosphate + H(+) [RHEA:12292]
  tRNA(Sec) + L-serine + ATP = L-seryl-tRNA(Sec) + AMP + diphosphate + H(+) [RHEA:42580]
  Location: Cytoplasm
  Function: Catalyzes the attachment of serine to tRNA(Ser). Is also able to aminoacylate tRNA(Sec) with serine, to form the misacylated tRNA L-seryl-tRNA(Sec), which will be further converted into selenocysteinyl-tRNA(Sec).
  Evidence for the pathway: by sequence model
